Curated chemical-gene interactions, Comparative Toxicogenomics Database
Organism: organism not stated

Effects on cell and tissue processes:
- the compound results in increased autophagy (PMID 18391949)
- the compound results in increased vasodilation, in Blood Vessels (PMID 2441191)

Compound: Minoxidil (MeSH D008914)
